Compound: Jamaicamide C
KEGG compound C18214

Properties:
Formula: C27H39ClN2O4
Exact mass: 490.2598
Mol weight: 491.06

Cross-references:
PubChem: 103061396
KNApSAcK: C00034559
NIKKAJI: J2.561.960I
